Pathway figure: The plausible biosynthetic pathway of bicyclo [6.3.0] undecane sesquiterpenoids
Paper: Bicyclo [6.3.0] Undecane Sesquiterpenoids: Structures, Biological Activities, and Syntheses. Guo-Fei Qin, et al. Molecules. 2019 Nov;24(21):3912. PMC6864671, SF1
